Curated chemical-gene interactions, Comparative Toxicogenomics Database
Organism: Homo sapiens

The compound results in decreased expression of mRNA:
- IL1A, IL6, PDGFA (PMID 10731640)

Interactions in context:
- ABCA8 protein affects the transport of the compound (PMID 12379217)
- ABCC2 protein affects the export of the compound (PMID 15652233, 16046661)
- ABCG2 protein affects the export of the compound (PMID 15901800)
- ABCG2 protein affects the transport of the compound (PMID 19505989)
- ABCG2 protein results in increased export of the compound (PMID 21483698)
- ABCG2 protein results in increased uptake of the compound (PMID 18834354, 22581381)
- [Adenosine Triphosphate co-treated with ABCG2 protein] results in increased uptake of the compound (PMID 32003934)
- Androstenedione inhibits the reaction [ABCG2 protein results in increased uptake of the compound] (PMID 22581381)
- Estradiol inhibits the reaction [ABCG2 protein results in increased uptake of the compound] (PMID 22581381)
- hippuric acid inhibits the reaction [ABCG2 protein results in increased export of the compound] (PMID 21483698)
- Indican inhibits the reaction [ABCG2 protein results in increased export of the compound] (PMID 21483698)
- Kynurenic Acid inhibits the reaction [ABCG2 protein results in increased export of the compound] (PMID 21483698)
- Progesterone inhibits the reaction [ABCG2 protein results in increased uptake of the compound] (PMID 22581381)
- Risperidone inhibits the reaction [ABCG2 protein results in increased uptake of the compound] (PMID 18834354)
- Sulfasalazine inhibits the reaction [[Adenosine Triphosphate co-treated with ABCG2 protein] results in increased uptake of the compound] (PMID 32003934)
- Testosterone inhibits the reaction [ABCG2 protein results in increased uptake of the compound] (PMID 22581381)
- DHRS11 protein results in increased reduction of the compound (PMID 30926317)
- daidzein metabolite inhibits the reaction [SLC10A1 protein results in increased transport of the compound] (PMID 25319728)
- daidzein metabolite promotes the reaction [SLC10A1 protein results in increased transport of the compound] (PMID 25319728)
- the compound inhibits the reaction [SLC10A1 protein results in increased transport of daidzein metabolite] (PMID 25319728)
- SLC10A1 protein results in increased uptake of the compound (PMID 34079822)
- Sodium deficiency inhibits the reaction [SLC10A1 protein results in increased uptake of the compound] (PMID 34079822)
- daidzein inhibits the reaction [SLC10A6 protein results in increased transport of the compound] (PMID 25319728)
- daidzein metabolite inhibits the reaction [SLC10A6 protein results in increased transport of the compound] (PMID 25319728)
- the compound inhibits the reaction [SLC10A6 protein results in increased transport of daidzein metabolite] (PMID 25319728)
- SLC10A6 protein results in increased susceptibility to the compound (PMID 30186172)
- SLC10A6 protein results in increased transport of the compound (PMID 25319728)
- SLC10A6 protein results in increased uptake of the compound (PMID 30186172, 34079822)
- Sodium deficiency inhibits the reaction [SLC10A6 protein results in increased uptake of the compound] (PMID 34079822)
- Sodium promotes the reaction [SLC10A6 protein results in increased uptake of the compound] (PMID 30186172)
- SLC17A3 gene SNP affects the transport of the compound (PMID 21282933)
- 4-methylumbelliferyl sulfate inhibits the reaction [SLC22A11 protein affects the transport of the compound] (PMID 10660625)
- 4-nitrophenyl sulfate inhibits the reaction [SLC22A11 protein affects the transport of the compound] (PMID 10660625)
- aristolochic acid I inhibits the reaction [SLC22A11 results in increased uptake of the compound] (PMID 19643159)
- Bumetanide inhibits the reaction [SLC22A11 protein affects the transport of the compound] (PMID 10660625)
- Corticosterone inhibits the reaction [SLC22A11 protein affects the transport of the compound] (PMID 10660625)
- daidzein inhibits the reaction [SLC22A11 protein results in increased transport of the compound] (PMID 25319728)
- daidzein metabolite inhibits the reaction [SLC22A11 protein results in increased transport of the compound] (PMID 25319728)
- Diclofenac inhibits the reaction [SLC22A11 protein affects the transport of the compound] (PMID 10660625)
- estradiol sulfate inhibits the reaction [SLC22A11 protein affects the transport of the compound] (PMID 10660625)
- the compound inhibits the reaction [SLC22A11 protein results in increased transport of daidzein metabolite] (PMID 25319728)
- the compound promotes the reaction [SLC22A11 results in increased export of p-Aminohippuric Acid] (PMID 19643159)
- Furosemide inhibits the reaction [SLC22A11 protein affects the transport of the compound] (PMID 10660625)
- glutaric acid promotes the reaction [SLC22A11 protein results in increased import of the compound] (PMID 20639259)
- Ibuprofen inhibits the reaction [SLC22A11 protein affects the transport of the compound] (PMID 10660625)
- Indomethacin inhibits the reaction [SLC22A11 protein affects the transport of the compound] (PMID 10660625)
- naphthyl sulfate inhibits the reaction [SLC22A11 protein affects the transport of the compound] (PMID 10660625)
- Oxypurinol inhibits the reaction [SLC22A11 protein results in increased uptake of the compound] (PMID 16135657)
- p-Aminohippuric Acid promotes the reaction [SLC22A11 protein results in increased import of the compound] (PMID 20639259)
- perfluorodecanoic acid inhibits the reaction [SLC22A11 protein results in increased import of the compound] (PMID 20639259)
- perfluoro-n-heptanoic acid inhibits the reaction [SLC22A11 protein results in increased import of the compound] (PMID 20639259)
- perfluoro-n-nonanoic acid inhibits the reaction [SLC22A11 protein results in increased import of the compound] (PMID 20639259)
- perfluorooctanoic acid inhibits the reaction [SLC22A11 protein results in increased import of the compound] (PMID 20639259)
- Probenecid inhibits the reaction [SLC22A11 protein affects the transport of the compound] (PMID 10660625)
- Probenecid inhibits the reaction [SLC22A11 protein results in increased import of the compound] (PMID 20639259)
- SLC22A11 protein affects the transport of the compound (PMID 10660625)
- SLC22A11 protein results in increased import of the compound (PMID 20639259)
- SLC22A11 protein results in increased uptake of the compound (PMID 16135657, 35835357)
- SLC22A11 results in increased uptake of the compound (PMID 19643159)
- Sulfobromophthalein inhibits the reaction [SLC22A11 protein affects the transport of the compound] (PMID 10660625)
- Uric Acid inhibits the reaction [SLC22A11 protein results in increased uptake of the compound] (PMID 16135657)
- SLC22A12 protein results in increased uptake of the compound (PMID 35835357)
- SLC22A6 protein results in increased uptake of the compound (PMID 16098483)
- Fumarates promotes the reaction [SLC22A7 protein results in increased uptake of the compound] (PMID 15901346)
- SLC22A7 protein results in increased uptake of the compound (PMID 15901346)
- Succinates promotes the reaction [SLC22A7 protein results in increased uptake of the compound] (PMID 15901346)
- 5,7-dihydroxy-6-methoxy-2-phenylchromen-4-one inhibits the reaction [SLC22A8 protein results in increased uptake of the compound] (PMID 32305507)
- aristolochic acid I inhibits the reaction [SLC22A8 results in increased uptake of the compound] (PMID 19643159)
- bisphenol A inhibits the reaction [SLC22A8 protein results in increased uptake of the compound] (PMID 27989701)
- bisphenol F inhibits the reaction [SLC22A8 protein results in increased uptake of the compound] (PMID 27989701)
- bisphenol S inhibits the reaction [SLC22A8 protein results in increased uptake of the compound] (PMID 27989701)
- Bumetanide inhibits the reaction [SLC22A8 protein affects the transport of the compound] (PMID 11306713)
- Cefaclor inhibits the reaction [SLC22A8 protein results in increased uptake of the compound] (PMID 16098483)
- Cefdinir inhibits the reaction [SLC22A8 protein results in increased uptake of the compound] (PMID 16098483)
- cefoselis inhibits the reaction [SLC22A8 protein results in increased uptake of the compound] (PMID 16098483)
- Cefotiam inhibits the reaction [SLC22A8 protein results in increased uptake of the compound] (PMID 16098483)
- Ceftibuten inhibits the reaction [SLC22A8 protein results in increased uptake of the compound] (PMID 16098483)
- Ceftizoxime inhibits the reaction [SLC22A8 protein results in increased uptake of the compound] (PMID 16098483)
- Cephaloridine inhibits the reaction [SLC22A8 protein results in increased uptake of the compound] (PMID 16098483)
- Cholates inhibits the reaction [SLC22A8 protein affects the transport of the compound] (PMID 11306713)
- Cimetidine inhibits the reaction [SLC22A8 protein affects the transport of the compound] (PMID 15496291)
- cyazofamid inhibits the reaction [SLC22A8 protein results in increased uptake of the compound] (PMID 32003934)
- Dehydroepiandrosterone inhibits the reaction [SLC22A8 protein affects the transport of the compound] (PMID 11306713)
- Diclofenac inhibits the reaction [SLC22A8 protein affects the transport of the compound] (PMID 11306713)
- the compound inhibits the reaction [SLC22A8 protein results in increased uptake of Famotidine] (PMID 15496291)
- the compound promotes the reaction [SLC22A8 results in increased export of p-Aminohippuric Acid] (PMID 19643159)
- Famotidine inhibits the reaction [SLC22A8 protein affects the transport of the compound] (PMID 15496291)
- Furosemide inhibits the reaction [SLC22A8 protein affects the transport of the compound] (PMID 11306713)
- Ibuprofen inhibits the reaction [SLC22A8 protein affects the transport of the compound] (PMID 11306713)
- Indomethacin inhibits the reaction [SLC22A8 protein affects the transport of the compound] (PMID 11306713)
- Probenecid inhibits the reaction [SLC22A8 protein affects the transport of the compound] (PMID 11306713)
- Probenecid inhibits the reaction [SLC22A8 protein results in increased import of the compound] (PMID 28629854)
- Probenecid inhibits the reaction [SLC22A8 protein results in increased uptake of the compound] (PMID 27989701, 28890383, 32003934)
- Quercetin inhibits the reaction [SLC22A8 protein results in increased uptake of the compound] (PMID 19605544)
- rhein inhibits the reaction [SLC22A8 protein results in increased uptake of the compound] (PMID 28890383)
- rhein metabolite inhibits the reaction [SLC22A8 protein results in increased uptake of the compound] (PMID 28890383)
- SLC22A8 protein affects the transport of the compound (PMID 11306713, 15496291)
- SLC22A8 protein results in increased import of the compound (PMID 28629854)
- SLC22A8 protein results in increased uptake of the compound (PMID 16098483, 16857889, 17255469)
- SLC22A8 results in increased uptake of the compound (PMID 19643159)
- tetrabromobisphenol A inhibits the reaction [SLC22A8 protein results in increased uptake of the compound] (PMID 27989701)
- Tobacco Smoke Pollution inhibits the reaction [SLC22A8 protein results in increased import of the compound] (PMID 28629854)
- candesartan cilexetil inhibits the reaction [SLC22A9 protein results in increased uptake of the compound] (PMID 17132213)
- candesartan inhibits the reaction [SLC22A9 protein results in increased uptake of the compound] (PMID 17132213)
- Dehydroepiandrosterone Sulfate inhibits the reaction [SLC22A9 protein results in increased uptake of the compound] (PMID 17132213)
- losartan carboxylic acid inhibits the reaction [SLC22A9 protein results in increased uptake of the compound] (PMID 17132213)
- Losartan inhibits the reaction [SLC22A9 protein results in increased uptake of the compound] (PMID 17132213)
- pranlukast inhibits the reaction [SLC22A9 protein results in increased uptake of the compound] (PMID 17132213)
- Probenecid inhibits the reaction [SLC22A9 protein results in increased import of the compound] (PMID 28629854)
- Probenecid inhibits the reaction [SLC22A9 protein results in increased uptake of the compound] (PMID 17132213)
- SLC22A9 protein results in increased import of the compound (PMID 28629854)
- SLC22A9 protein results in increased uptake of the compound (PMID 17132213)
- Tobacco Smoke Pollution inhibits the reaction [SLC22A9 protein results in increased import of the compound] (PMID 28629854)
- Valsartan inhibits the reaction [SLC22A9 protein results in increased uptake of the compound] (PMID 17132213)
- 7-hydroxymethotrexate inhibits the reaction [SLCO1A2 mRNA results in increased import of the compound] (PMID 16702441)
- artemisinin inhibits the reaction [SLCO1A2 protein results in increased uptake of the compound] (PMID 27504015)
- Chloroquine inhibits the reaction [SLCO1A2 protein results in increased uptake of the compound] (PMID 27504015)
- Mefloquine inhibits the reaction [SLCO1A2 protein results in increased uptake of the compound] (PMID 27504015)
- Methotrexate inhibits the reaction [SLCO1A2 mRNA results in increased import of the compound] (PMID 16702441)
- naringin inhibits the reaction [SLCO1A2 protein alternative form results in increased uptake of the compound] (PMID 25466967)
- naringin inhibits the reaction [SLCO1A2 protein results in increased transport of the compound] (PMID 25466967)
- perfluorodecanoic acid inhibits the reaction [SLCO1A2 protein results in increased import of the compound] (PMID 20639259)
- Pyrimethamine inhibits the reaction [SLCO1A2 protein results in increased uptake of the compound] (PMID 27504015)
- Quinine inhibits the reaction [SLCO1A2 protein results in increased uptake of the compound] (PMID 27504015)
- SLCO1A2 mRNA results in increased import of the compound (PMID 16702441)
- SLCO1A2 protein alternative form results in increased uptake of the compound (PMID 25466967)
- SLCO1A2 protein results in increased import of the compound (PMID 20639259)
- SLCO1A2 protein results in increased transport of the compound (PMID 25466967)
- SLCO1A2 protein results in increased uptake of the compound (PMID 27504015)
- 4-biphenylamine inhibits the reaction [SLCO1B1 protein results in increased import of the compound] (PMID 27450509)
- 4-(N-methyl-N-nitrosamino)-1-(3-pyridyl)-1-butanone promotes the reaction [SLCO1B1 protein results in increased import of the compound] (PMID 27450509)
- [benzyloxycarbonylleucyl-leucyl-leucine aldehyde results in decreased degradation of SLCO1B1 protein mutant form] which binds to and results in increased uptake of the compound (PMID 31254566)
- bisphenol A inhibits the reaction [SLCO1B1 protein results in increased uptake of the compound] (PMID 27989701)
- bisphenol F inhibits the reaction [SLCO1B1 protein results in increased uptake of the compound] (PMID 27989701)
- cyazofamid inhibits the reaction [SLCO1B1 protein results in increased uptake of the compound] (PMID 32003934)
- the compound affects the reaction [SLCO1B1 protein binds to and results in increased uptake of 2',7'-dichlorofluorescein] (PMID 34958783)
- Rifampin inhibits the reaction [SLCO1B1 protein results in increased uptake of the compound] (PMID 32003934)
- SLCO1B1 protein affects the uptake of the compound (PMID 15652233)
- SLCO1B1 protein binds to and results in increased uptake of the compound (PMID 31254566)
- SLCO1B1 protein mutant form results in decreased transport of the compound (PMID 19238167)
- SLCO1B1 protein results in increased import of the compound (PMID 27450509)
- SLCO1B1 protein results in increased transport of the compound (PMID 19238167, 21457551)
- SLCO1B1 protein results in increased uptake of the compound (PMID 25106415, 27989701, 32003934)
- Sulfobromophthalein inhibits the reaction [SLCO1B1 protein results in increased import of the compound] (PMID 27450509)
- Sulfobromophthalein inhibits the reaction [SLCO1B1 protein results in increased uptake of the compound] (PMID 25106415, 27989701)
- tetrabromobisphenol A inhibits the reaction [SLCO1B1 protein results in increased uptake of the compound] (PMID 27989701)
- Tobacco Smoke Pollution inhibits the reaction [SLCO1B1 protein results in increased import of the compound] (PMID 27450509)
- cyazofamid inhibits the reaction [SLCO1B3 protein results in increased uptake of the compound] (PMID 32003934)
- SLCO1B3 protein results in increased uptake of the compound (PMID 34619012)
- 2,2',4,4',5,6'-hexabromodiphenyl ether inhibits the reaction [SLCO2B1 results in increased import of the compound] (PMID 20176623)
- 2,2',4,4'-tetrabromodiphenyl ether inhibits the reaction [SLCO2B1 results in increased import of the compound] (PMID 20176623)
- daidzein inhibits the reaction [SLCO2B1 protein results in increased transport of the compound] (PMID 25319728)
- daidzein metabolite inhibits the reaction [SLCO2B1 protein results in increased transport of the compound] (PMID 25319728)
- the compound inhibits the reaction [SLCO2B1 protein results in increased transport of daidzein metabolite] (PMID 25319728)
- the compound inhibits the reaction [SLCO2B1 protein results in increased uptake of Quercetin] (PMID 24947867)
- [icariin results in decreased activity of SLCO2B1 protein] which results in decreased uptake of the compound (PMID 24265111)
- Mefloquine affects the reaction [SLCO2B1 protein results in increased uptake of the compound] (PMID 27504015)
- pentabromodiphenyl ether inhibits the reaction [SLCO2B1 results in increased import of the compound] (PMID 20176623)
- Rutin promotes the reaction [SLCO2B1 protein results in increased uptake of the compound] (PMID 24285294)
- SLCO2B1 protein results in increased import of the compound (PMID 16714376, 27450509)
- SLCO2B1 protein results in increased uptake of the compound (PMID 24285294, 27504015)
- SLCO2B1 results in increased import of the compound (PMID 20176623)
- Sulfobromophthalein inhibits the reaction [SLCO2B1 protein results in increased import of the compound] (PMID 27450509)
- Tobacco Smoke Pollution inhibits the reaction [SLCO2B1 protein results in increased import of the compound] (PMID 27450509)
- the compound promotes the reaction [SLCO3A1 protein results in increased uptake of simvastatin acid] (PMID 28887287)
- STS protein affects the metabolism of the compound (PMID 16054388)
- STS protein results in decreased sulfation of the compound (PMID 15597397)

Effects on cell and tissue processes:
- Pyrenes inhibits the reaction [[SLC10A6 protein results in increased susceptibility to the compound] which results in increased cell population proliferation], in Mammary Glands, Human, Cell Line, Tumor (PMID 30186172)
- [SLC10A6 protein results in increased susceptibility to the compound] which results in increased cell population proliferation, in Mammary Glands, Human, Cell Line, Tumor (PMID 30186172)
- the compound affects export from cell, in Kidney Tubules, Proximal (PMID 36958672)
- [the compound affects export from cell] which results in decreased export of diglycolic acid, in Kidney Tubules, Proximal (PMID 36958672)
- [[Polystyrenes results in increased abundance of Microplastics] which affects metabolic process] which results in increased abundance of the compound, in Liver, Epithelial Cells, Cell Line, Transformed (PMID 38065500)
- the compound affects organic anion transport, in Caco-2 Cells (PMID 28552774)
- [the compound affects organic anion transport] which results in decreased uptake of perfluorooctanoic acid, in Caco-2 Cells (PMID 28552774)

Compound: estrone sulfate (MeSH C017296)
